Organism: Homo sapiens
Category: Drug Action

Compounds and other labels in the diagram:
Nicergoline

Pathway: Nicergoline Drug Metabolism Action Pathway (PW144811)